MetaCyc pathway: avenacin biosynthesis, initial reactions

2 reactions in ModelSEED biochemistry, ordered through shared intermediates.

1. rxn02291 | (S)-2,3-Epoxysqualene mutase (cyclizing, cycloartenol-forming) | Squalene 2,3-oxide <=> Cycloartenol | EC 5.4.99.8
2. rxn04330 | (3S)-2,3-epoxy-2,3-dihydrosqualene mutase (cyclizing, beta-amyrin-forming) | Squalene 2,3-oxide => beta-Amyrin | EC 5.4.99.39

Classes: Triterpenoid Biosynthesis; Terpenoid Biosynthesis; Secondary Metabolite Biosynthesis

Contained in: mangrove triterpenoid biosynthesis